# RAPGEF3
Type: protein
Organism: Homo sapiens
Identifier: O95398
Protein name: Rap guanine nucleotide exchange factor 3

Targets:
1. RAPGEF3 up-regulates the activity of RAP1A as a guanine nucleotide exchange factor. PMID 10777494
2. RAPGEF3 up-regulates the activity of RAP1B as a guanine nucleotide exchange factor. PMID 10777494